Pathways linking mitochondrial dysfunction to the activation of multidrug resistance genes
Mitochondria and Fungal Pathogenesis: Drug Tolerance, Virulence, and Potential for Antifungal Therapy. Miguel Shingu-Vazquez, et al. Eukaryot Cell. 2011 Nov;10(11):1376-1383. PMC3209048, F1

Pathways linking mitochondrial dysfunction to the activation of multidrug resistance genes. In dysfunctional mitochondria, changes in the membrane association characteristics of the mitochondrial inner membrane protein Psd1 create a signal for activation of the transcription factors ScPdr3 and CgPdr1 (indicated by Pdr in the figure). This results in upregulation of genes encoding efflux pumps (which mediate drug resistance and have additional roles in phospholipid homeostasis), as well as genes required for sphingolipid metabolism. Dysfunctional mitochondria have an effect on membrane lipid homeostasis (depicted by the red “T”). This could be compensated by activation of phospholipid and sphingolipid homeostasis genes via the Pdr pathway (green arrow). Additionally, sphingolipid biosynthesis intermediates can feed into the synthesis of phosphatidylethanolamine by nonmitochondrial pathways, thereby compensating for aberrant lipid composition of mitochondrial membranes in cells with dysfunctional mitochondria.

Text mining of the figure suggests these Homo sapiens genes: PSD
